2,7-Dihydroxy-4'-methoxyisoflavanone
KEGG compound C16190

Properties:
* Formula: C16H14O5
* Exact mass: 286.0841
* Mol weight: 286.28

Reactions:
* S-Adenosyl-L-methionine + 2,7,4'-Trihydroxyisoflavanone <=> S-Adenosyl-L-homocysteine + 2,7-Dihydroxy-4'-methoxyisoflavanone (R07722, EC 2.1.1.212)
* 2,7-Dihydroxy-4'-methoxyisoflavanone <=> Formononetin + H2O (R07723, EC 4.2.1.105)

Pathways:
* Isoflavonoid biosynthesis (map00943)

Classification:
* Lipids > PK  Polyketides > PK12 Flavonoids > PK1205 Isoflavonoids
* Phytochemical compounds > Flavonoids > Isoflavonoids > Isoflavanones

Cross-references:
* PubChem: 47205498
* NIKKAJI: J1.865.694I
